Pathway: glycerophospholipid metabolism
Organism: Xanthomonas citri pv. citri (strain 306)

Class: Membrane lipid metabolism

Member: Glycerol-3-phosphate dehydrogenase [NAD(P)+], gene gpsA (XAC0222), UniProt Q8PQU9, EC 1.1.1.94
  dihydroxyacetone phosphate + NADH + H(+) => sn-glycerol 3-phosphate + NAD(+) [RHEA:11092]
  dihydroxyacetone phosphate + NADPH + H(+) => sn-glycerol 3-phosphate + NADP(+) [RHEA:11096]
  Location: Cytoplasm
  Evidence for the pathway: by sequence model
